GAS8-SMO complex
Homo sapiens, CORUM

The G protein-coupled receptor (GPCR)-like molecule Smoothened (Smo) undergoes dynamic intracellular trafficking modulated by the microtubule associated kinase GRK2 and recruitment of beta-arrestin. Of this trafficking, especially the translocation of Smo into primary cilia and back to the cytoplasm is essential for the activation of Hedgehog (Hh) signaling in vertebrates. Growth Arrest Specific 8 (Gas8), a microtubule associated subunit of the Dynein Regulatory Complex (DRC), interacts with Smo to modulate this process. Gas8 knockdown in ciliated cells reduces Smo signaling activity and ciliary localization whereas overexpression stimulates Smo activity in a GRK2-dependent manner (PMID: 21659505).

Functions: G protein-coupled receptor signaling pathway; smoothened signaling pathway; protein localization to cilium
Cell line: HEK 293 cells
Purification: coimmunoprecipitation
Reference: PMID 21659505

Subunits (2):
- DRC4 (dynein regulatory complex subunit 4): Dynein regulatory complex subunit 4
- SMO (smoothened, frizzled class receptor): Protein smoothened
